MIBiG BGC0000119: 7-deoxypactamycin

Organism: Streptomyces pactum (NCBI taxon 68249)
Biosynthetic class: PKS, Iterative type I; saccharide, hybrid/tailoring (glycosyltransferase ptmJ; glycosyltransferase ACJ24888.1)
Locus: FJ392609.1. Evidence linking the locus to the compound: Knock-out studies; Enzymatic assays; Heterologous expression
Annotation: completeness complete, quality questionable.

Compounds
- 7-deoxypactamycin: C28H38N4O7, 542.2740 Da; SMILES CC[C@]1(NC(=O)N(C)C)[C@@H](N)[C@H](NC2=CC(=CC=C2)C(C)=O)[C@](O)(COC(=O)C2=C(O)C=CC=C2C)[C@]1(C)O; bioactivity: antibacterial, antifungal, antiprotozoal, cytotoxic; database ids npatlas:NPA01550, pubchem:3064514

Genes, in cluster order
- ACJ24841.1: phosphoribosylformylglycinamidine synthase II-like protein
- ACJ24842.1: hypothetical protein
- ACJ24843.1: n-acetylgalactosamine-6-sulfate sulfatase-like protein
- ACJ24844.1: amidophosphoribosyltransferase-like protein. predicted role: biosynthetic, additional; domains GATase_7
- ACJ24845.1: phosphoribosylaminoimidazole synthetase-like protein
- ACJ24846.1: valine dehydrogenase (NADP+)-like protein
- ACJ24847.1: hypothetical protein
- ACJ24848.1: hypothetical protein
- ACJ24849.1: ATP-dependent helicase-like protein
- ACJ24850.1: integral membrane protein
- ACJ24851.1: putative ECF-family RNA polymerase sigma factor. predicted role: regulatory
- ACJ24852.1: putative FAD-dependent pyridine nucleotide-disulphide oxidoreductase. predicted role: biosynthetic, additional; domains Pyr_redox_2
- ACJ24853.1: hypothetical protein
- ACJ24854.1: putative translation initiation factor IF-2
- ACJ24855.1: putative translation initiation factor IF-2
- ACJ24856.1: putative ATP-dependent RNA helicase. predicted role: other
- ptmY (ACJ24857.1): putative cytochrome P450 monooxygenase. role: tailoring (shown by knock-out); domains p450
- ptmZ (ACJ24858.1): glutathione peroxidase-like protein
- ptmA (ACJ24859.1): L-alanine:N-amidino-3-keto-scyllo-inosamine aminotransferase-like protein. role: scaffold biosynthesis (shown by knock-out); domains DegT_DnrJ_EryC1, Aminotran_1_2, Aminotran_5
- ptmB (ACJ24860.1): putative carbamoyltransferase. role: tailoring (shown by knock-out); domains Carbam_trans_N
- ptmC (ACJ24861.1): Fe-S radical SAM oxidoreductase-like protein. role: scaffold biosynthesis (shown by knock-out)
- ptmD (ACJ24862.1): HemK family methyltransferase. role: tailoring (shown by knock-out)
- ptmE (ACJ24863.1): putative glucokinase
- ptmF (ACJ24864.1): two component transcriptional regulator. role: regulation
- ptmG (ACJ24865.1): putative nucleotydyltransferase. predicted role: biosynthetic, additional; domains PIG-L
- ptmH (ACJ24866.1): putative C-methyltransferase. role: tailoring (shown by knock-out); domains PF04055
- ptmI (ACJ24867.1): putative acyl carrier protein. role: scaffold biosynthesis; domain order PP-binding
- ptmJ (ACJ24868.1): putative glycosyltransferase. role: scaffold biosynthesis (shown by activity assay); domains Glycos_transf_2
- ptmK (ACJ24869.1): putative ketoacyl-ACP synthase. role: scaffold biosynthesis; domain order PKS_KS(Iterative-KS)
- ptmL (ACJ24870.1): putative C-methyltransferase. role: tailoring (shown by knock-out); domains PF04055
- ptmM (ACJ24871.1): putative C-methyltransferase. role: tailoring (shown by knock-out); domains PF04055
- ptmN (ACJ24872.1): putative NAD dependent dehydrogenase. role: scaffold biosynthesis (shown by knock-out)
- ptmO (ACJ24873.1): putative hydrolase/acyltransferase. role: scaffold biosynthesis (shown by knock-out); domains PF00561, Abhydrolase_6
- ptmP (ACJ24874.1): phosphopantetheinyl transferase. role: activation / processing (shown by knock-out)
- ptmQ (ACJ24875.1): 6-methylsalicylic acid synthase. role: precursor biosynthesis (shown by knock-out); domain order PKS_KS(Hybrid-KS) - PKS_AT - PKS_DH - PKS_KR - PKS_PP
- ptmR (ACJ24876.1): ketoacyl-ACP synthase. role: precursor biosynthesis; domains ksIII
- ptmS (ACJ24877.1): putative AMP-forming acyl-CoA synthetase. role: scaffold biosynthesis (shown by knock-out); domain order AMP-binding
- ptmT (ACJ24878.1): glutamate-1-semialdehyde aminotransferase-like protein. role: precursor biosynthesis (shown by knock-out); domain order Aminotran_3
- ptmU (ACJ24879.1): putative short-chain dehydrogenase/reductase. role: scaffold biosynthesis (shown by knock-out); domain order PKS_KR
- ptmV (ACJ24880.1): putative phosphatase. predicted role: biosynthetic, additional
- ptmW (ACJ24881.1): hypothetical protein
- ptmX (ACJ24882.1): integral membrane protein. predicted role: other
- ACJ24883.1: putative peptidase
- ACJ24884.1: nourseothricin acetyltransferase-like protein
- ACJ24885.1: putative ATP-dependent helicase. predicted role: other
- ACJ24886.1: hypothetical protein
- ACJ24887.1: hypothetical protein
- ACJ24888.1: glycosyl transferase family 51
- ACJ24889.1: putative methyltransferase
- ACJ24890.1: hypothetical protein. predicted role: biosynthetic, additional; domains DAO
- ACJ24891.1: sporulation associated protein
- ACJ24892.1: putative secreted protein. predicted role: biosynthetic, additional; domains Asn_synthase
- ACJ24893.1: multi-domain regulatory protein. predicted role: regulatory

References: PMID 17827660, PMID 19670201, PMID 21513878, PMID 23521145, PMID 23744829